The Interleukin 1 (IL1) Family (TC 1.A.109)

Transporter Classification Database family. Class 1: Channels/Pores; subclass 1.A: α-Type Channels. 2 transport systems.

1.A.109.1.1  Interleukin-1 alpha, IL1α or IL1A, of 271 aas and 0 TMSs. Regulates gap junctional communication in Sertoli cells, which is critical for sertoli cell barrier/blood-testis barrier (BTB) restructuring (Chojnacka et al. 2016).
Example: IL1α of Homo sapiens
Protein: IL1A (P01583) - Interleukin-1 alpha - Homo sapiens (Human) - Secreted
Structures: 2ILA, 2KKI, 2L5X, 5UC6

1.A.109.1.2  Interleukin 1β, IL1β, IL1beta, IL1B, IL1F2, of 269 aas. Its release depends on its insertion into the membrane with the formation of a transmembrane pore (Martín-Sánchez et al. 2016). IL-1beta is generated by macrophages upon activation of intracellular NLRP3 (NOD-like, leucine rich repeat domains, and pyrin domain-containing protein 3), part of the functional NLRP3 inflammasome complex that detects pathogenic microorganisms and stressors, while neutrophils are enhanced by increasing levels of IL-1beta (Yaqinuddin and Kashir 2020).
Example: IL1beta of Homo sapiens
Substrates: protein polypeptide chain
Protein: IL1B (P01584) - Interleukin-1 beta - Homo sapiens (Human) - Cytoplasm
Structures: 1HIB, 1I1B, 1IOB, 1ITB, 1L2H, 1S0L, 1T4Q, 1TOO, 1TP0, 1TWE, 1TWM, 21BI, 2I1B, 2KH2, 2NVH, 31BI, 3LTQ, 3O4O, 3POK, 41BI, 4DEP, 4G6J, 4G6M, 4GAF, 4GAI, 4I1B, 5BVP, 5I1B, 5MVZ, 5R7W, 5R85, 5R86, 5R87, 5R88, 5R89, 5R8A, 5R8B, 5R8C, 5R8D, 5R8E, 5R8F, 5R8G, 5R8H, 5R8I, 5R8J, 5R8K, 5R8L, 5R8M, 5R8N, 5R8O, 5R8P, 5R8Q, 6I1B, 6Y8I, 6Y8M, 7I1B, 9ILB